DCTN2 (Homo sapiens): relations recorded in Comparative Toxicogenomics Database
Gene-to-gene relations here were derived automatically, often by joining two papers through a shared chemical. They need not mean that one gene acts on the other.

DCTN2 has its expression controlled by FGF2 [PMID 37664457].
DCTN2 has its state changed by OGA.
DCTN2 is affected by 2,4-dibromophenyl 2,4,6-tribromophenyl ether [PMID 31675489]; 3,3',5,5'-tetrabromobisphenol A [PMID 31675489]; CGP 52608 [PMID 28238834]; FR900359 [PMID 37730182]; acrolein [PMID 32699268, 32845096]; all-trans-retinoic acid [PMID 33167477]; alpha-pinene [PMID 32699268]; benzatropine [PMID 34122009]; bisphenol A [PMID 25181051, 25270620, 36232920, 37567409]; caffeine [PMID 35688186]; cyclosporin A [PMID 20106945, 25562108]; decabromodiphenyl ether [PMID 31675489]; doxorubicin [PMID 29385562, 29803840]; enzyme inhibitor [PMID 23301498]; irinotecan [PMID 18927307]; ivermectin [PMID 32959892]; lead(0) [PMID 19921347]; methyl methanesulfonate [PMID 23649840]; ozone [PMID 32699268, 32845096]; tetrahydropalmatine [PMID 20109541]; volatile organic compound [PMID 32699268].
DCTN2 is in a complex with RORA.